Possible Homo sapiens genes, matched automatically to the figure's text: NOG, FST, CHRD, GREM1, GRB2, XIAP, SMAD5, SMAD1, SMURF1, SMAD4, CAMK4, RUNX2, HOXC8, PITX2, SMAD7, NKX2-5, TLX2
Possible Mus musculus genes, matched automatically to the figure's text: Nog, Fst, Chrd, Grem1, Grb2, ras, Xiap, Smad5, Smad1, Smurf1, Smad4, Camk4, Runx2, Hoxc8, Pitx2, Smad7, Nkx2-5, Tlx2

Caption: Displays canonical BMP pathway identified through Ingenuity Pathway Analysis (IPA). Genes highlighted in pink represent focus genes. BMP3 (Bone morphogenetic protein 3) is involved in biological processes including cell differentiation and growth, and regulation of apoptosis. GREM1(gremlin 1, DAN family BMP antagonist) is an antagonist of BMP and is involved in angiogenesis, apoptosis, and regulation of NFκB activation. PRKACB [(PKA) protein kinase cAMP-activated catalytic subunit beta)] is involved in G-protein coupled receptor signaling and activation of protein kinase A activity. TAB1(TGF-beta activated kinase 1/MAP3K7 binding protein 1) is involved in regulation of TGFβ signaling, signaling through MyD88, and MAPK and NFκB activation.
Paper: Whole-exome sequencing to identify novel biological pathways associated with infertility following pelvic inflammatory disease. Brandie D. Taylor, et al. Sex Transm Dis. ;44(1):35-41. PMC5145761, F3
Pathway figure: Displays canonical BMP pathway identified through Ingenuity Pathway Analysis (IPA)
